SynGO synapse annotation of HSPA8
Organism: Bos taurus
Type: Gene Ontology causal activity model
Rationale: The authors generate two peptides that bind to Hsc70, one from the co-chaperone auxilin and one from cytochrome C (although note a discrepancy in the species information). In Fig. 1 the authors demonstrate that the peptides block the uncoating of clathrin-coated vesicles (CCVs) in vitro. In figure 2 they inject the peptides into the squid (Loligo pealei) giant synapse. The peptides block neurotransmitter release measured physiologically. In Fig. 3, the authors demonstrate that the peptides block the uncoating of CCVs in the presynaptic nerve terminal. 14/8/2017 Pim - SV uncaging role of Hsc70 is tested in a reconstituted system using bovine clathrin and Hsc70 protein and recombinant auxilin protein (unkown species) using two Hsc70 blocking peptides. - Direct interaction of auxilin with bovine Hsc70 is shown with SPR. - Function of Hsc70 peptides is show with microinjection of squid neurons.. Experimental description: The experiments involve injection of two peptide into the squid (Loligo pealei) giant synapse. The peptides block Hsc70 function in a dominant-negative manner. I can find no specific mention of the species source of the peptides. However, they list the peptide sequences and when I blast them, the auxilin peptide is 100% identical to human. Strangely, the cytochrome C peptide is related to VSVG glycoprotein and not cytochrome C. 14/8/2017 Pim - SV uncaging role of Hsc70 is tested in a reconstituted system using bovine clathrin and Hsc70 protein and recombinant auxilin protein (unkown species) using two Hsc70 blocking peptides. - Direct interaction of recombinant auxilin (unkown species) with bovine Hsc70 is shown with SPR. - Function of Hsc70 blocking peptides on the (1) number of clathrin-coated SVs and (2) synaptic transmission process is show with microinjection of squid neurons.

Annotated activities:
1. activity of HSPA8 [cell-free assay, electron microscopy, electrophysiology assay, enzymatic activity assay, pharmacological assay: PMID 11683998]
   part of: synaptic vesicle uncoating [PMID 11683998]

Gene products: HSPA8